MNXR147817: dTDP-6-deoxy-L-talose:NADP+ 4-oxidoreductase

Reaction: dTDP-4-dehydro-beta-L-rhamnose + H(+) + NADPH = NADP(+) + dTDP-6-deoxy-beta-L-talose
Mass and charge balanced.
Compounds:
- dTDP-4-dehydro-beta-L-rhamnose (MNXM1104310; chebi:62830), C16H22N2O15P2, charge -2, SMILES CC1=CN([C@H]2C[C@H](O)[C@@H](COP(=O)([O-])OP(=O)([O-])O[C@H]3O[C@@H](C)C(=O)[C@@H](O)[C@H]3O)O2)C(=O)NC1=O
- H(+) (MNXM1; mnx:PROTON), H, charge 1, SMILES [H+]
- NADPH (MNXM738702; chebi:57783), C21H26N7O17P3, charge -4, SMILES NC(=O)C1=CN([C@@H]2O[C@H](COP(=O)([O-])OP(=O)([O-])OC[C@H]3O[C@@H](N4C=NC5=C4N=CN=C5N)[C@H](OP(=O)([O-])[O-])[C@@H]3O)[C@@H](O)[C@H]2O)C=CC1
- NADP(+) (MNXM5; chebi:58349), C21H25N7O17P3, charge -3, SMILES NC(=O)C1=CC=C[N+]([C@@H]2O[C@H](COP(=O)([O-])OP(=O)([O-])OC[C@H]3O[C@@H](N4C=NC5=C4N=CN=C5N)[C@H](OP(=O)([O-])[O-])[C@@H]3O)[C@@H](O)[C@H]2O)=C1
- dTDP-6-deoxy-beta-L-talose (MNXM737509; chebi:68576), C16H24N2O15P2, charge -2, SMILES CC1=CN([C@H]2C[C@H](O)[C@@H](COP(=O)([O-])OP(=O)([O-])O[C@H]3O[C@@H](C)[C@@H](O)[C@@H](O)[C@H]3O)O2)C(=O)NC1=O
EC numbers: 1.1.1.134 (dTDP-6-deoxy-L-talose 4-dehydrogenase); 1.1.1.344 (dTDP-6-deoxy-L-talose 4-dehydrogenase [NAD(P)(+)])

The same reaction in each source database:
- KEGG R02776 (dTDP-6-deoxy-L-talose:NADP+ 4-oxidoreductase): dTDP-6-deoxy-beta-L-talose + NADP+ <=> dTDP-4-dehydro-beta-L-rhamnose + NADPH + H+
- MetaCyc 1.1.1.134-RXN: dTDP-beta-L-pneumose + NADP+ = dTDP-4-dehydro-beta-L-rhamnose + NADPH + H+
- Rhea 23648: dTDP-6-deoxy-beta-L-talose + NADP(+) = dTDP-4-dehydro-beta-L-rhamnose + NADPH + H(+)
- ModelSEED rxn02002 (dTDP-6-deoxy-L-talose:NADP+ 4-oxidoreductase; R02776; TDP-6-deoxy-L-talose dehydrogenase; dTDP-6-deoxy-L-talose 4-dehydrogenase; dTDP-6-deoxy-L-talose dehydrogenase (4-reductase); thymidine diphospho-6-deoxy-L-talose dehydrogenase): NADP + dTDP-6-deoxy-L-talose = NADPH + H+ + dTDP-4-oxo-L-rhamnose
- ModelSEED rxn16855 (dTDP-6-deoxy-L-talose:NADP+ 4-oxidoreductase; 1.1.1.134-RXN.c; TDP-6-deoxy-L-talose dehydrogenase; dTDP-6-deoxy-L-talose 4-dehydrogenase; dTDP-6-deoxy-L-talose dehydrogenase (4-reductase); thymidine diphospho-6-deoxy-L-talose dehydrogenase): NADP + dTDP-6-deoxy-L-talose = NADPH + H+ + dTDP-4-oxo-L-rhamnose
